One subsystem of Imam2011_RhodobacterSphaeroides_MetabolicNetwork (BioModels MODEL1106220000), a genome-scale metabolic model of Cereibacter sphaeroides: 11 reactions and 13 genes.

- ATP + D-Glucose1-phosphate + H ⇌ Diphosphate + ADP-glucose in the cytosol. ADP-glucose pyrophosphorylase, encoded by RSP_2227 or RSP_2886.
- Chitobiose + H2O ⇌ 2 N-Acetyl-D-glucosamine in the cytosol. putative glycoside hydrolase, encoded by RSP_2941.
- ATP + N-Acetyl-D-glucosamine ⇌ ADP + N-Acetyl-D-glucosamine6-phosphate + H in the cytosol. N-acetylglucosamine kinase, encoded by RSP_1405.
- N-Acetyl-D-glucosamine6-phosphate + H2O ⇌ D-Glucosamine6-phosphate + Acetate in the cytosol. N-acetylglucosamine 6-phosphate deacetylase, encoded by RSP_1296.
- alpha-D-Glucosamine1-phosphate ⇌ D-Glucosamine6-phosphate in the cytosol. phosphoglucosamine mutase, encoded by RSP_1863.
- L-Glutamine + D-Fructose6-phosphate ⇌ L-Glutamate + D-Glucosamine6-phosphate in the cytosol. glucosamine--fructose-6-phosphate aminotransferase, encoded by RSP_1447 or RSP_2502.
- Acetyl-CoA + alpha-D-Glucosamine1-phosphate → CoA + N-Acetyl-alpha-D-glucosamine1-phosphate + H in the cytosol. bifunctional N-acetylglucosamine-1-phosphate uridyltransferase/glucosamine-1-phosphate acetyltransferase, encoded by RSP_2503.
- UTP + N-Acetyl-alpha-D-glucosamine1-phosphate + H ⇌ Diphosphate + UDP-N-acetyl-D-glucosamine in the cytosol. bifunctional N-acetylglucosamine-1-phosphate uridyltransferase/glucosamine-1-phosphate acetyltransferase, encoded by RSP_2503.
- UTP + D-Glucose1-phosphate + H ⇌ Diphosphate + UDP-glucose in the cytosol. UDP-glucose pyrophosphorylase, encoded by RSP_2565 or RSP_1159.
- UDP-glucose + H2O + 2 NAD ⇌ UDP-glucuronate + 2 NADH + 3 H in the cytosol. UDP-glucose 6-dehydrogenase, encoded by RSP_0653.
- UDP-glucuronate ⇌ UDP-L-iduronate in the cytosol. NAD-dependent epimerase/dehydratase, encoded by RSP_3926.

Subsystem: Amino sugar and nucleotide sugar metabolism